Organism: Homo sapiens
Source: CancerGeneCensus, tumour types somatic

Members (3):
CEP43, CNTRL, ZMYM2

Category: MPN;NHL